OptFlux repository model AraGEM: Aminoacyl-tRNA biosynthesis
Organism: Arabidopsis thaliana
21 reactions and 31 genes.

1. tRNA synthetase class I (W and Y) family protein (R02918_c), EC 6.1.1.1
   ATP_c + L-Tyrosine + tRNA(Tyr)_c -> AMP_c + Pyrophosphate_c + L-Tyrosyl-tRNA(Tyr)_c  (cytosol)
   Genes: AT2G33840 or EMB2768 [AT3G02660]

2. aminoacyl-tRNA synthetase family protein (R03038_c), EC 6.1.1.7
   ATP_c + L-Alanine_c + tRNA(Ala)_c <-> AMP_c + Pyrophosphate_c + L-Alanyl-tRNA_c  (cytosol)
   Genes: ALATS [AT1G50200]

3. arginyl-tRNA synthetase, putative / arginine--tRNA ligase, putative (R03646_c), EC 6.1.1.19
   ATP_c + L-Arginine + tRNA(Arg)_c <-> AMP_c + Pyrophosphate_c + L-Arginyl-tRNA(Arg)_c  (cytosol)

4. asparaginyl-tRNA synthetase, cytoplasmic, putative / asparagine-tRNA ligase, putative (R03648_c), EC 6.1.1.22
   ATP_c + L-Asparagine + tRNA(Asn)_c -> AMP_c + Pyrophosphate_c + L-Asparaginyl-tRNA(Asn)_c  (cytosol)
   Genes: SYNC3 [AT1G70980] or NS2 [AT3G07420] or NS1 [AT4G17300] or SYNC1 [AT5G56680]

5. tRNA synthetase class I (C) family protein (R03650_c), EC 6.1.1.16
   ATP_c + L-Cysteine + tRNA(Cys)_c -> AMP_c + Pyrophosphate_c + L-Cysteinyl-tRNA(Cys)_c  (cytosol)
   Genes: SYCO ARATH [AT2G31170] or AT3G56300 or AT5G38830

6. glutamine-tRNA ligase, putative / glutaminyl-tRNA synthetase, putative / GlnRS, putative (R03652N_c), EC 6.1.1.18
   ATP_c + L-Glutamine_c + tRNA(Gln)_c -> AMP_c + Pyrophosphate_c + Glutaminyl-tRNA(Gln)_c  (cytosol)
   Genes: OVA9 [AT1G25350]

7. tRNA synthetase class II (G, H, P and S) family protein (R03654_c), EC 6.1.1.14
   ATP_c + Glycine_c + tRNA(Gly)_c -> AMP_c + Pyrophosphate_c + Glycyl-tRNA(Gly)_c  (cytosol)
   Genes: AT1G29870 or AT1G29880

8. histidyl-tRNA synthetase, putative / histidine--tRNA ligase, putative (R03655_c), EC 6.1.1.21
   ATP_c + L-Histidine + tRNA(His)_c -> AMP_c + Pyrophosphate_c + L-Histidyl-tRNA(His)_c  (cytosol)
   Genes: AT3G02760 or HRS1 [AT3G46100]

9. isoleucyl-tRNA synthetase, putative / isoleucine--tRNA ligase, putative (R03656_c), EC 6.1.1.5
   ATP_c + L-Isoleucine + tRNA(Ile)_c -> AMP_c + Pyrophosphate_c + L-Isoleucyl-tRNA(Ile)_c  (cytosol)
   Genes: AT4G10320

10. tRNA synthetase class I (I, L, M and V) family protein (R03657N_c), EC 6.1.1.4
   ATP_c + L-Leucine + tRNA(Leu)_c -> AMP_c + Pyrophosphate_c + L-Leucyl-tRNA(Leu)_c  (cytosol)
   Genes: EMB2369 [AT4G04350]

11. lysyl-tRNA synthetase, putative / lysine--tRNA ligase, putative (R03658N_c), EC 6.1.1.6
   ATP_c + L-Lysine + tRNA(Lys)_c -> AMP_c + Pyrophosphate_c + L-Lysyl-tRNA(Lys)_c  (cytosol)
   Genes: ATKRS-1 [AT3G11710] or OVA5 [AT3G13490]

12. methionyl-tRNA synthetase / methionine--tRNA ligase / MetRS (cpMetRS) (R03659N_c), EC 6.1.1.10
   ATP_c + L-Methionine + tRNA(Met)_c -> AMP_c + Pyrophosphate_c + L-Methionyl-tRNA(Met)_c  (cytosol)
   Genes: OVA1 [AT3G55400] or AT4G13780

13. formyltransferase, putative (R03940_c), EC 2.1.2.9
   L-Methionyl-tRNA(Met)_c + 10-Formyltetrahydrofolate -> Tetrahydrofolate + N-Formylmethionyl-tRNA  (cytosol)
   Genes: pde194 [AT1G66520]

14. tRNA synthetase beta subunit family protein (R03660_c), EC 6.1.1.20
   ATP_c + L-Phenylalanine + tRNA(Phe)_c -> AMP_c + Pyrophosphate_c + L-Phenylalanyl-tRNA(Phe)_c  (cytosol)
   Genes: AT1G72550 or AT3G58140 or AT4G39280

15. tRNA synthetase class II (G, H, P and S) family protein (R03661_c), EC 6.1.1.15
   ATP_c + L-Proline + tRNA(Pro)_c -> AMP_c + Pyrophosphate_c + L-Prolyl-tRNA(Pro)_c  (cytosol)
   Genes: OVA6 [AT5G52520]

16. seryl-tRNA synthetase, putative / serine--tRNA ligase, putative (R03662_c), EC 6.1.1.11
   ATP_c + L-Serine_c + tRNA(Ser)_c -> AMP_c + Pyrophosphate_c + L-Seryl-tRNA(Ser)_c  (cytosol)
   Genes: AT5G27470

17. threonyl-tRNA synthetase (R03663_c), EC 6.1.1.3
   ATP_c + L-Threonine + tRNA(Thr)_c -> AMP_c + Pyrophosphate_c + L-Threonyl-tRNA(Thr)_c  (cytosol)
   Genes: AT5G26830

18. tRNA synthetase class I (W and Y) family protein (R03664_c), EC 6.1.1.2
   ATP_c + L-Tryptophan + tRNA(Trp)_c -> AMP_c + Pyrophosphate_c + L-Tryptophanyl-tRNA(Trp)_c  (cytosol)
   Genes: AT3G04600

19. valyl-tRNA synthetase / valine--tRNA ligase (VALRS) (R03665_c), EC 6.1.1.9
   ATP_c + L-Valine + tRNA(Val)_c -> AMP_c + Pyrophosphate_c + L-Valyl-tRNA(Val)_c  (cytosol)
   Genes: TWN2 [AT1G14610] or DHAR3 [AT5G16710]

20. aspartyl-tRNA synthetase, putative / aspartate--tRNA ligase, putative (R05577_c), EC 6.1.1.23
   tRNA(Asp) + L-Aspartate_c + ATP_c -> L-Aspartyl-tRNA(Asp) + Pyrophosphate_c + AMP_c  (cytosol)

21. glutamate-tRNA ligase (glutamyl-tRNA synthetase) (GluRS), putative (R05578_c), EC 6.1.1.24
   tRNA(Glu)_c + L-Glutamate_c + ATP_c -> L-Glutamyl-tRNA(Glu)_c + Pyrophosphate_c + AMP_c  (cytosol)

Genes: AT2G33840, EMB2768, ALATS, SYNC3, NS2, NS1, SYNC1, SYCO ARATH, AT3G56300, AT5G38830, OVA9, AT1G29870, AT1G29880, AT3G02760, HRS1, AT4G10320, EMB2369, ATKRS-1, OVA5, OVA1, AT4G13780, AT1G72550, AT3G58140, AT4G39280, OVA6, AT5G27470, AT5G26830, AT3G04600, TWN2, DHAR3, pde194